D-myo-inositol (3,4,5,6)-tetrakisphosphate biosynthesis

Source: MetaCyc pathway diagram

Processes:
1. ATP + D-myo-inositol (1,3,4)-trisphosphate => D-myo-inositol (1,3,4,6)-tetrakisphosphate + H+ + ADP
   catalysed by: inositol-polyphosphate kinase/phosphatase; myo-inositol-1,3,4-trisphosphate 5/6-kinase
2. D-myo-inositol (1,3,4,6)-tetrakisphosphate + ATP => H+ + D-myo-inositol 1,3,4,5,6-pentakisphosphate + ADP
   catalysed by: inositol polyphosphate multiple-kinase 2α; inositol 1,3,4,6-tetrakisphosphate 5-kinase [nuclear lumen]; inositol polyphosphate multiple-kinase 2β; inositol-1,3,4,6-tetrakis phosphate 5-kinase
3. D-myo-inositol 1,3,4,5,6-pentakisphosphate + ADP + H+ => D-myo-inositol (3,4,5,6)-tetrakisphosphate + ATP
   catalysed by: ZmIpk; inositol-polyphosphate kinase/phosphatase
4. D-myo-inositol 1,3,4,5,6-pentakisphosphate + H2O => phosphate + D-myo-inositol (3,4,5,6)-tetrakisphosphate
   catalysed by: inositol-polyphosphate kinase/phosphatase (needs or is activated by D-myo-inositol (1,3,4)-trisphosphate)

Identifier: PWY-6365
